diminazene aceturate
Mus musculus, Comparative Toxicogenomics Database, MeSH C003915

Diminazene aceturate results in increased phosphorylation of protein:
- Grin2b, Mapk1, Mapk3 (PMID 31982938)

Diminazene aceturate results in increased expression of protein:
- Ace2 (PMID 25301841)
- Mas1 (PMID 31982938)

Diminazene aceturate results in increased activity of protein:
- Ace2 (PMID 27550926)

Diminazene aceturate results in increased expression of mRNA:
- Ace2 (PMID 25301841)

Diminazene aceturate results in increased expression of protein modified form:
- Agt (PMID 25301841)

Diminazene aceturate affects the expression of protein alternative form:
- App (PMID 31982938)

Diminazene aceturate results in decreased expression of protein:
- Il1b (PMID 31982938)

Effects on cell and tissue processes:
- diminazene aceturate results in increased cognition, in Brain (PMID 31982938)
- diminazene aceturate affects regulation of cholesterol metabolic process, in Blood (PMID 25301841)
- [diminazene aceturate affects regulation of cholesterol metabolic process] which results in decreased abundance of Cholesterol, VLDL, in Blood (PMID 25301841)
